Organism: Homo sapiens
Source: CORUM
Cell line: COS-7 cells
Purification: two hybrid; gst pull down
Reference: PMID 15941852

Subunits (2):
- ESR1 (estrogen receptor 1): Estrogen receptor
- ARID5A (AT-rich interaction domain 5A): AT-rich interactive domain-containing protein 5A

Complex: ARID5A-ESR1 complex
ERS1 and ARID5A (MRF1) coimmunoprecipitate in an estradiol-independent manner, and recombinant ERS1 binds to both full-length and COOH-terminal MRF1 in the absence of estradiol.
Synonyms: MRF1-ESR1 complex
Functions: nucleus; regulation of DNA-templated transcription; response to estradiol; cellular response to hormone stimulus
Drugs: Using luciferase reporter gene experiments in vascular endothelial cells, it was shown that estradiol (E2), 4-hydroxytamoxifen and raloxifene increase the activity of the ARID5A-ESR1 complex (PMID: 15941852). However, ARID5A acts as co-repressor of ESR1 transactivation activity.
